Compound: CDP-3,6-dideoxy-D-glucose
KEGG compound C03598
Also called: CDP-paratose; CDP-alpha-D-paratose; CDP-3,6-dideoxy-alpha-D-ribo-hexose

[Properties]
Formula: C15H25N3O14P2
Exact mass: 533.0812
Mol weight: 533.32

[Reactions]
CDP-3,6-dideoxy-D-glucose + NADP+ <=> CDP-4-dehydro-3,6-dideoxy-D-glucose + NADPH + H+ (R04265, EC 1.1.1.342)
CDP-3,6-dideoxy-D-glucose <=> CDP-3,6-dideoxy-D-mannose (R04266, EC 5.1.3.10)

[Pathways]
O-Antigen nucleotide sugar biosynthesis (map00541)
Metabolic pathways (map01100)
Biosynthesis of nucleotide sugars (map01250)

[Modules]
CDP-Tyv biosynthesis, Glc-1P => CDP-Par => CDP-Tyv (M01029)

[Classification]
Nucleotide sugars [br08020.html] > Monosaccharides vs nucleotides

[Cross-references]
PubChem: 6389
ChEBI: 70802
J-GLOBAL: J1.150.933I
